Pathway figure: Salt suppresses IFNG inducible chemokines through the IFNGamma-JAK1-STAT1 signaling pathway in proximal tubular cells
Paper: Salt suppresses IFNγ inducible chemokines through the IFNγ-JAK1-STAT1 signaling pathway in proximal tubular cells. Yohei Arai, et al. Sci Rep. 2017;7:46580. PMC5397865, F8
Candidate Homo sapiens genes, from OCR of the figure and alias matching: CXCR3, IFNG, CXCL10, CXCL1, CXCL9, IFNGR1, IFNGR2, JAK2, JAK1, STAT1
Candidate Mus musculus genes, from OCR of the figure and alias matching: Cxcr3, Ifng, Cxcl10, Cxcl1, Cxcl9, Ifngr1, Ifngr2, Jak2, Jak1, Stat1

Caption: The exposure to a high salt condition decreased the protein abundance of IFNGR1 in the basolateral membrane of proximal tubular cells. This IFNGR1 internalization suppressed phosphorylation of an activation site of JAK1, thereby inhibiting the transcriptional activity of STAT1 through decreasing phosphorylation of its activation sites. Finally, the excretion of IFNγ inducible chemokines from proximal tubular cells was suppressed. Accordingly, the migration of cytotoxic T cells possessing a specific chemokine receptor CXCR3 was presumably decreased.
